# The DUF2231 (DUF2231) Family (TC 9.B.393)

Transporter Classification Database family. Class 9: Incompletely Characterized Transport Systems; subclass 9.B: Putative transport proteins. 7 transport systems.

9.B.393.1.1  DUF2231 protein of 178 aas and 4 TMSs. It is a rubredoxin_like; nonheme iron binding domain containing a [Fe(SCys)4] center. The family includes rubredoxins, a small electron transfer protein, and a slightly smaller modular rubredoxin domain present in rubrerythrin and nigerythrin.
Example: DUF2231 protein of archaeon CG07 (groundwater metagenome)
Protein: PIU62652 - PIU62652.1 hypothetical protein COS83_02120 - archaeon CG07_land_8_20_14_0_80_38_8 - 4 TMS

9.B.393.1.2  Rubrerythrin of 185 aas and 4 TMSs.
Example: Rubreythrin of Anaeroarcus burkinensis
Protein: WP_027936957.1 - rubrerythrin - Anaeroarcus burkinensis - 4 TMS

9.B.393.1.3  Uncharacterized protein of 186 aas and 4 TMSs.
Example: UP of Geothermobacter ehrlichii
Protein: WP_148895471.1 - hypothetical protein - Geothermobacter ehrlichii - 4 TMS

9.B.393.1.4  Rubredoxin of 209 aas and 4 C-terminal TM
Example: Rubredoxin of Desulfococcus oleovorans
Protein: WP_012174949.1 - rubredoxin - Desulfococcus oleovorans - 4 TMS

9.B.393.2.1  Uncharacterized protein of 158 aas and 4 TMSs.
Example: UP of Bacteroidetes bacterium GWA2 (subsurface metagenome)
Protein: OFX38148 - OFX38148.1 hypothetical protein A2X08_09055 - Bacteroidetes bacterium GWA2_32_17 - 4 TMS

9.B.393.2.2  DUF2231 domain-containing protein of 168 aas and 4 TM
Example: DUF2231 protein of Micromonospora maritima
Protein: WP_174528322.1 - DUF2231 domain-containing protein - Micromonospora maritima - 4 TMS

9.B.393.2.3  Uncharacterized protein of 459 aas and 4 N-terminal TMSs that belong to the 9.B.393 family, but a much longer region C-terminal of this short domain that shows sequence similarity with TC family 1.B.14.
Example: UP of Aquimarina agarivorans
Protein: WP_010521544.1 - hypothetical protein - Aquimarina agarivorans - 4 TMS